Increased, Binding of chemicals to 2u (serum) leads to Increased, Accumulation of alpha2u microglobulin (proximal tubular epithelium)
Key event relationship 706, AOP-Wiki
Upstream event: Increased, Binding of chemicals to 2u (serum)
Downstream event: Increased, Accumulation of alpha2u microglobulin (proximal tubular epithelium)

Part of:
- Alpha2u-microglobulin cytotoxicity leading to renal tubular adenomas and carcinomas (in male rat) (AOP 105)